MNXR175748: 2,5-diamino-6-(ribosylamino)-4(3H)-pyrimidinone 5'-phosphate reductase

Reaction: 2,5-diamino-6-(1-D-ribitylamino)pyrimidin-4(3H)-one 5'-phosphate (MNXM1099) + NAD(P) (MNXM137) = 2,5-diamino-6-hydroxy-4-(5-phosphoribosylamino)-pyrimidine (MNXM1103734) + NAD(P)H (MNXM162231)
Not balanced or not checked.
Compounds:
- 2,5-diamino-6-(1-D-ribitylamino)pyrimidin-4(3H)-one 5'-phosphate (MNXM1099; chebi:58890), C9H16N5O8P, charge -2, SMILES NC1=NC(NC[C@H](O)[C@H](O)[C@H](O)COP(=O)([O-])[O-])=C(N)C(=O)N1
- NAD(P) (MNXM137; metacycM:NAD-P-OR-NOP), C21H25N7O14P2*, charge -1, SMILES [*]O[C@@H]1[C@H](O)[C@@H](COP(=O)([O-])OP(=O)([O-])OC[C@H]2O[C@@H]([N+]3=CC=CC(C(N)=O)=C3)[C@H](O)[C@@H]2O)O[C@H]1N1C=NC2=C(N)N=CN=C21
- 2,5-diamino-6-hydroxy-4-(5-phosphoribosylamino)-pyrimidine (MNXM1103734; chebi:58614), C9H14N5O8P, charge -2, SMILES NC1=NC(O)=C(N)C(N[C@@H]2O[C@H](COP(=O)([O-])[O-])[C@@H](O)[C@H]2O)=N1
- NAD(P)H (MNXM162231; metacycM:NADH-P-OR-NOP), C21H26N7O14P2*, charge -2, SMILES [*]O[C@@H]1[C@H](O)[C@@H](COP(=O)([O-])OP(=O)([O-])OC[C@H]2O[C@@H](N3C=CCC(C(N)=O)=C3)[C@H](O)[C@@H]2O)O[C@H]1N1C=NC2=C1N=CN=C2N
EC numbers: 1.1.1.302 (2,5-diamino-6-(ribosylamino)-4(3H)-pyrimidinone 5'-phosphate reductase)

The same reaction in each source database:
- ModelSEED rxn20829 (2,5-diamino-6-(ribosylamino)-4(3H)-pyrimidinone 5'-phosphate reductase; 2,5-diamino-6-(5-phospho-D-ribosylamino)pyrimidin-4(3H)-one:NAD(P)+ oxidoreductase; 2,5-diamino-6-ribosylamino-4(3H)-pyrimidinone 5'-phosphate reductase; MJ0671 (gene name); MjaRED; RXN-10057.c): 2,5-diamino-6-ribitylamino-4(3H)-pyrimidinone 5'-phosphate + NAD-P-OR-NOP = H+ + 2,5-Diamino-6-(5'-phosphoribosylamino)-4-pyrimidineone + NADH-P-OR-NOP
